Enzyme: C-phycocyanin alpha-cysteine-84 phycocyanobilin lyase
EC 4.4.1.32
Class: Lyases > Carbon-sulfur lyases > Carbon-sulfur lyases (only sub-subclass identified to date)
Systematic name: [C-phycocyanin alpha-subunit]-Cys84-phycocyanobilin:(2R,3E)-phycocyanobilin lyase
Also called: cpcE (gene name); cpcF (gene name)

Reaction
- [C-phycocyanin alpha-subunit]-Cys84-phycocyanobilin = apo-[C-phycocyanin alpha-subunit] + (2R,3E)-phycocyanobilin

Substrates
- [C-phycocyanin alpha-subunit]-Cys84-phycocyanobilin

Products
- apo-[C-phycocyanin alpha-subunit]; (2R,3E)-phycocyanobilin

Comment
- The enzyme, characterized from the cyanobacterium Synechococcus elongatus PCC 7942, catalyses the covalent attachment of the phycobilin chromophore phycocyanobilin to cysteine 84 of the alpha subunit of the phycobiliprotein C-phycocyanin.

Orthologs
- phycocyanobilin lyase subunit alpha (cpcE, K02288)
- phycocyanobilin lyase subunit beta (cpcF, K02289)

History
- EC 4.4.1.32 created 2015

References
- Fairchild CD et al. Phycocyanin alpha-subunit phycocyanobilin lyase. Proc Natl Acad Sci U S A 89:7017-21 (1992) PMID:1495995
- Fairchild CD and Glazer AN. Oligomeric structure, enzyme kinetics, and substrate specificity of the phycocyanin alpha subunit phycocyanobilin lyase. J Biol Chem 269:8686-94 (1994) PMID:8132596
- Bhalerao RP et al. Cloning of the cpcE and cpcF genes from Synechococcus sp. PCC 6301 and their inactivation in Synechococcus sp. PCC 7942. Plant Mol Biol 26:313-26 (1994) PMID:7524727
